MNXR172393: uridine nucleosidase

Reaction: 5-Methyl-uridine + H2O = D-ribose + thymine
Not balanced or not checked.
EC numbers: 3.2.2.3 (uridine nucleosidase)

The same reaction in each source database:
- SABIO-RK 14540: H2O + 5-Methyl-uridine = Thymine + D-Ribose
